Ortholog: eukaryotic translation initiation factor 4E binding protein 1
KEGG ortholog K07205
Symbol: EIF4EBP1

## Pathways
EGFR tyrosine kinase inhibitor resistance (map01521)
ErbB signaling pathway (map04012)
HIF-1 signaling pathway (map04066)
mTOR signaling pathway (map04150)
PI3K-Akt signaling pathway (map04151)
AMPK signaling pathway (map04152)
Longevity regulating pathway (map04211)
Cellular senescence (map04218)
Insulin signaling pathway (map04910)
Human cytomegalovirus infection (map05163)
Human papillomavirus infection (map05165)
Herpes simplex virus 1 infection (map05168)
Chemical carcinogenesis - receptor activation (map05207)
Acute myeloid leukemia (map05221)
Choline metabolism in cancer (map05231)

## Functional classification
KEGG Orthology (KO) > Brite Hierarchies > Protein families: genetic information processing > Messenger RNA biogenesis
Messenger RNA biogenesis > Eukaryotic type > mRNA surveillance and transport factors > Transport factors > eIF4F and regulatory proteins

## Genes in model organisms
Homo sapiens (human): EIF4EBP1
Mus musculus (house mouse): Eif4ebp1
Rattus norvegicus (rat): Eif4ebp1
Danio rerio (zebrafish): eif4ebp1

## Cross-references
GO: 0008190

## References
Tsukiyama-Kohara K et al. Adipose tissue reduction in mice lacking the translational inhibitor 4E-BP1. Nat Med 7:1128-32 (2001) doi:10.1038/nm1001-1128
Yanagiya A et al. Translational homeostasis via the mRNA cap-binding protein, eIF4E. Mol Cell 46:847-58 (2012) doi:10.1016/j.molcel.2012.04.004
Lin TA et al. Control of PHAS-I by insulin in 3T3-L1 adipocytes. Synthesis, degradation, and phosphorylation by a rapamycin-sensitive and mitogen-activated protein kinase-independent pathway. J Biol Chem 270:18531-8 (1995) PMID:7629182
